a cis,cis-delta5,23-3-oxo-C42:2-[acp] (cpd28428) in ModelSEED biochemistry

formula C56H102N3O10PR2S, charge 0; SMILES *[NH2+][C@@H](COP(=O)([O-])OCC(C)(C)[C@@H](O)C(=O)NCCC(=O)NCCSC(=O)CC(=O)C/C=C\CCCCCCCCCCCCCCCC/C=C\CCCCCCCCCCCCCCCCCC)C(*)=O

Synonyms: cis-cis-D5-23-3-oxo-C42-2-ACPs

MetaCyc cis-cis-D5-23-3-oxo-C42-2-ACPs

Formed in:
- Malonyl-acyl-carrierprotein- + a cis,cis-delta3,21-C40:2-[acp] <=> CO2 + Holo-ACP-Synthases + a cis,cis-delta5,23-3-oxo-C42:2-[acp] (rxn26698, EC 2.3.1.179)
- Malonyl-acyl-carrierprotein- + a cis,cis-delta3,21-C40:2-[acp] <=> CO2 + ACP + a cis,cis-delta5,23-3-oxo-C42:2-[acp] (rxn40758)
Consumed in:
- NADPH + H+ + a cis,cis-delta5,23-3-oxo-C42:2-[acp] <=> NADP + a cis,cis-delta5,23-3-hydroxyC42:2-[acp] (rxn26580, EC 1.1.1.100)